Organism: Bos taurus

Pathways
De Novo Triacylglycerol Biosynthesis TG(18:0/20:0/22:5(7Z,10Z,13Z,16Z,19Z)) (SMP0074708); De Novo Triacylglycerol Biosynthesis TG(18:0/20:0/22:6(4Z,7Z,10Z,13Z,16Z,19Z)) (SMP0074709); De Novo Triacylglycerol Biosynthesis TG(18:0/20:0/24:0) (SMP0074710); De Novo Triacylglycerol Biosynthesis TG(18:0/20:0/24:1(15Z)) (SMP0074711); De Novo Triacylglycerol Biosynthesis TG(18:0/20:1(11Z)/20:1(11Z)) (SMP0074712); De Novo Triacylglycerol Biosynthesis TG(18:0/20:1(11Z)/20:2(11Z,14Z)) (SMP0074713); De Novo Triacylglycerol Biosynthesis TG(18:0/20:1(11Z)/20:3(5Z,8Z,11Z)) (SMP0074714); De Novo Triacylglycerol Biosynthesis TG(18:0/20:1(11Z)/20:3(8Z,11Z,14Z)) (SMP0074715); De Novo Triacylglycerol Biosynthesis TG(18:0/20:1(11Z)/20:4(5Z,8Z,11Z,14Z)) (SMP0074716); De Novo Triacylglycerol Biosynthesis TG(18:0/20:1(11Z)/20:4(8Z,11Z,14Z,17Z)) (SMP0074717); De Novo Triacylglycerol Biosynthesis TG(18:0/20:1(11Z)/20:5(5Z,8Z,11Z,14Z,17Z)) (SMP0074718); De Novo Triacylglycerol Biosynthesis TG(18:0/20:1(11Z)/22:0) (SMP0074719); De Novo Triacylglycerol Biosynthesis TG(18:0/20:1(11Z)/22:1(13Z)) (SMP0074720); De Novo Triacylglycerol Biosynthesis TG(18:0/20:1(11Z)/22:2(13Z,16Z)) (SMP0074721); De Novo Triacylglycerol Biosynthesis TG(18:0/20:1(11Z)/22:4(7Z,10Z,13Z,16Z)) (SMP0074722); De Novo Triacylglycerol Biosynthesis TG(18:0/20:1(11Z)/22:5(4Z,7Z,10Z,13Z,16Z)) (SMP0074723); De Novo Triacylglycerol Biosynthesis TG(18:0/20:1(11Z)/22:5(7Z,10Z,13Z,16Z,19Z)) (SMP0074724); De Novo Triacylglycerol Biosynthesis TG(18:0/20:1(11Z)/22:6(4Z,7Z,10Z,13Z,16Z,19Z)) (SMP0074725); De Novo Triacylglycerol Biosynthesis TG(18:0/20:1(11Z)/24:0) (SMP0074726); De Novo Triacylglycerol Biosynthesis TG(18:0/20:1(11Z)/24:1(15Z)) (SMP0074727); De Novo Triacylglycerol Biosynthesis TG(18:0/20:2(11Z,14Z)/20:2(11Z,14Z)) (SMP0074728); De Novo Triacylglycerol Biosynthesis TG(18:0/20:2(11Z,14Z)/20:3(5Z,8Z,11Z)) (SMP0074729); De Novo Triacylglycerol Biosynthesis TG(18:0/20:2(11Z,14Z)/20:3(8Z,11Z,14Z)) (SMP0074730); De Novo Triacylglycerol Biosynthesis TG(18:0/20:2(11Z,14Z)/20:4(5Z,8Z,11Z,14Z)) (SMP0074731); De Novo Triacylglycerol Biosynthesis TG(18:0/20:2(11Z,14Z)/20:4(8Z,11Z,14Z,17Z)) (SMP0074732); De Novo Triacylglycerol Biosynthesis TG(18:0/20:2(11Z,14Z)/20:5(5Z,8Z,11Z,14Z,17Z)) (SMP0074733); De Novo Triacylglycerol Biosynthesis TG(18:0/20:2(11Z,14Z)/22:0) (SMP0074734); De Novo Triacylglycerol Biosynthesis TG(18:0/20:2(11Z,14Z)/22:1(13Z)) (SMP0074735); De Novo Triacylglycerol Biosynthesis TG(18:0/20:2(11Z,14Z)/22:2(13Z,16Z)) (SMP0074736); De Novo Triacylglycerol Biosynthesis TG(18:0/20:2(11Z,14Z)/22:4(7Z,10Z,13Z,16Z)) (SMP0074737); De Novo Triacylglycerol Biosynthesis TG(18:0/20:2(11Z,14Z)/22:5(4Z,7Z,10Z,13Z,16Z)) (SMP0074738); De Novo Triacylglycerol Biosynthesis TG(18:0/20:2(11Z,14Z)/22:5(7Z,10Z,13Z,16Z,19Z)) (SMP0074739); De Novo Triacylglycerol Biosynthesis TG(18:0/20:2(11Z,14Z)/22:6(4Z,7Z,10Z,13Z,16Z,19Z)) (SMP0074740); De Novo Triacylglycerol Biosynthesis TG(18:0/20:2(11Z,14Z)/24:0) (SMP0074741); De Novo Triacylglycerol Biosynthesis TG(18:0/20:2(11Z,14Z)/24:1(15Z)) (SMP0074742); De Novo Triacylglycerol Biosynthesis TG(18:0/20:3(5Z,8Z,11Z)/20:3(5Z,8Z,11Z)) (SMP0074743); De Novo Triacylglycerol Biosynthesis TG(18:0/20:3(5Z,8Z,11Z)/20:3(8Z,11Z,14Z)) (SMP0074744); De Novo Triacylglycerol Biosynthesis TG(18:0/20:3(5Z,8Z,11Z)/20:4(5Z,8Z,11Z,14Z)) (SMP0074745); De Novo Triacylglycerol Biosynthesis TG(18:0/20:3(5Z,8Z,11Z)/20:4(8Z,11Z,14Z,17Z)) (SMP0074746); De Novo Triacylglycerol Biosynthesis TG(18:0/20:3(5Z,8Z,11Z)/20:5(5Z,8Z,11Z,14Z,17Z)) (SMP0074747); De Novo Triacylglycerol Biosynthesis TG(18:0/20:3(5Z,8Z,11Z)/22:0) (SMP0074748); De Novo Triacylglycerol Biosynthesis TG(18:0/20:3(5Z,8Z,11Z)/22:1(13Z)) (SMP0074749); De Novo Triacylglycerol Biosynthesis TG(18:0/20:3(5Z,8Z,11Z)/22:2(13Z,16Z)) (SMP0074750); De Novo Triacylglycerol Biosynthesis TG(18:0/20:3(5Z,8Z,11Z)/22:4(7Z,10Z,13Z,16Z)) (SMP0074751); De Novo Triacylglycerol Biosynthesis TG(18:0/20:3(5Z,8Z,11Z)/22:5(4Z,7Z,10Z,13Z,16Z)) (SMP0074752); De Novo Triacylglycerol Biosynthesis TG(18:0/20:3(5Z,8Z,11Z)/22:5(7Z,10Z,13Z,16Z,19Z)) (SMP0074753); De Novo Triacylglycerol Biosynthesis TG(18:0/20:3(5Z,8Z,11Z)/22:6(4Z,7Z,10Z,13Z,16Z,19Z)) (SMP0074754); De Novo Triacylglycerol Biosynthesis TG(18:0/20:3(5Z,8Z,11Z)/24:0) (SMP0074756); De Novo Triacylglycerol Biosynthesis TG(18:0/20:3(5Z,8Z,11Z)/24:1(15Z)) (SMP0074757); De Novo Triacylglycerol Biosynthesis TG(18:0/20:3(8Z,11Z,14Z)/20:3(8Z,11Z,14Z)) (SMP0074758); De Novo Triacylglycerol Biosynthesis TG(18:0/20:3(8Z,11Z,14Z)/20:4(5Z,8Z,11Z,14Z)) (SMP0074759); De Novo Triacylglycerol Biosynthesis TG(18:0/20:3(8Z,11Z,14Z)/20:4(8Z,11Z,14Z,17Z)) (SMP0074760); De Novo Triacylglycerol Biosynthesis TG(18:0/20:3(8Z,11Z,14Z)/20:5(5Z,8Z,11Z,14Z,17Z)) (SMP0074761); De Novo Triacylglycerol Biosynthesis TG(18:0/20:3(8Z,11Z,14Z)/22:0) (SMP0074762); De Novo Triacylglycerol Biosynthesis TG(18:0/20:3(8Z,11Z,14Z)/22:1(13Z)) (SMP0074763); De Novo Triacylglycerol Biosynthesis TG(18:0/20:3(8Z,11Z,14Z)/22:2(13Z,16Z)) (SMP0074764); De Novo Triacylglycerol Biosynthesis TG(18:0/20:3(8Z,11Z,14Z)/22:4(7Z,10Z,13Z,16Z)) (SMP0074765); De Novo Triacylglycerol Biosynthesis TG(18:0/20:3(8Z,11Z,14Z)/22:5(4Z,7Z,10Z,13Z,16Z)) (SMP0074766); De Novo Triacylglycerol Biosynthesis TG(18:0/20:3(8Z,11Z,14Z)/22:5(7Z,10Z,13Z,16Z,19Z)) (SMP0074767); De Novo Triacylglycerol Biosynthesis TG(18:0/20:3(8Z,11Z,14Z)/22:6(4Z,7Z,10Z,13Z,16Z,19Z)) (SMP0074768); De Novo Triacylglycerol Biosynthesis TG(18:0/20:3(8Z,11Z,14Z)/24:0) (SMP0074769); De Novo Triacylglycerol Biosynthesis TG(18:0/20:3(8Z,11Z,14Z)/24:1(15Z)) (SMP0074770); De Novo Triacylglycerol Biosynthesis TG(18:0/20:4(5Z,8Z,11Z,14Z)/20:4(5Z,8Z,11Z,14Z)) (SMP0074771); De Novo Triacylglycerol Biosynthesis TG(18:0/20:4(5Z,8Z,11Z,14Z)/20:4(8Z,11Z,14Z,17Z)) (SMP0074772); De Novo Triacylglycerol Biosynthesis TG(18:0/20:4(5Z,8Z,11Z,14Z)/20:5(5Z,8Z,11Z,14Z,17Z)) (SMP0074773); De Novo Triacylglycerol Biosynthesis TG(18:0/20:4(5Z,8Z,11Z,14Z)/22:0) (SMP0074774); De Novo Triacylglycerol Biosynthesis TG(18:0/20:4(5Z,8Z,11Z,14Z)/22:1(13Z)) (SMP0074775); De Novo Triacylglycerol Biosynthesis TG(18:0/20:4(5Z,8Z,11Z,14Z)/22:2(13Z,16Z)) (SMP0074776); De Novo Triacylglycerol Biosynthesis TG(18:0/20:4(5Z,8Z,11Z,14Z)/22:4(7Z,10Z,13Z,16Z)) (SMP0074777); De Novo Triacylglycerol Biosynthesis TG(18:0/20:4(5Z,8Z,11Z,14Z)/22:5(4Z,7Z,10Z,13Z,16Z)) (SMP0074778); De Novo Triacylglycerol Biosynthesis TG(18:0/20:4(5Z,8Z,11Z,14Z)/22:5(7Z,10Z,13Z,16Z,19Z)) (SMP0074779); De Novo Triacylglycerol Biosynthesis TG(18:0/20:4(5Z,8Z,11Z,14Z)/22:6(4Z,7Z,10Z,13Z,16Z,19Z)) (SMP0074780); De Novo Triacylglycerol Biosynthesis TG(18:0/20:4(5Z,8Z,11Z,14Z)/24:0) (SMP0074781); De Novo Triacylglycerol Biosynthesis TG(18:0/20:4(5Z,8Z,11Z,14Z)/24:1(15Z)) (SMP0074782); De Novo Triacylglycerol Biosynthesis TG(18:0/20:4(8Z,11Z,14Z,17Z)/20:4(8Z,11Z,14Z,17Z)) (SMP0074783); De Novo Triacylglycerol Biosynthesis TG(18:0/20:4(8Z,11Z,14Z,17Z)/20:5(5Z,8Z,11Z,14Z,17Z)) (SMP0074784); De Novo Triacylglycerol Biosynthesis TG(18:0/20:4(8Z,11Z,14Z,17Z)/22:0) (SMP0074785); De Novo Triacylglycerol Biosynthesis TG(18:0/20:4(8Z,11Z,14Z,17Z)/22:1(13Z)) (SMP0074786); De Novo Triacylglycerol Biosynthesis TG(18:0/20:4(8Z,11Z,14Z,17Z)/22:2(13Z,16Z)) (SMP0074787); De Novo Triacylglycerol Biosynthesis TG(18:0/20:4(8Z,11Z,14Z,17Z)/22:4(7Z,10Z,13Z,16Z)) (SMP0074788); De Novo Triacylglycerol Biosynthesis TG(18:0/20:4(8Z,11Z,14Z,17Z)/22:5(4Z,7Z,10Z,13Z,16Z)) (SMP0074789); De Novo Triacylglycerol Biosynthesis TG(18:0/20:4(8Z,11Z,14Z,17Z)/22:5(7Z,10Z,13Z,16Z,19Z)) (SMP0074790); De Novo Triacylglycerol Biosynthesis TG(18:0/20:4(8Z,11Z,14Z,17Z)/22:6(4Z,7Z,10Z,13Z,16Z,19Z)) (SMP0074791); De Novo Triacylglycerol Biosynthesis TG(18:0/20:4(8Z,11Z,14Z,17Z)/24:0) (SMP0074792); De Novo Triacylglycerol Biosynthesis TG(18:0/20:4(8Z,11Z,14Z,17Z)/24:1(15Z)) (SMP0074793); De Novo Triacylglycerol Biosynthesis TG(18:0/20:5(5Z,8Z,11Z,14Z,17Z)/20:5(5Z,8Z,11Z,14Z,17Z)) (SMP0074794); De Novo Triacylglycerol Biosynthesis TG(18:0/20:5(5Z,8Z,11Z,14Z,17Z)/22:0) (SMP0074795); De Novo Triacylglycerol Biosynthesis TG(18:0/20:5(5Z,8Z,11Z,14Z,17Z)/22:1(13Z)) (SMP0074796); De Novo Triacylglycerol Biosynthesis TG(18:0/20:5(5Z,8Z,11Z,14Z,17Z)/22:2(13Z,16Z)) (SMP0074797); De Novo Triacylglycerol Biosynthesis TG(18:0/20:5(5Z,8Z,11Z,14Z,17Z)/22:4(7Z,10Z,13Z,16Z)) (SMP0074798); De Novo Triacylglycerol Biosynthesis TG(18:0/20:5(5Z,8Z,11Z,14Z,17Z)/22:5(4Z,7Z,10Z,13Z,16Z)) (SMP0074799); De Novo Triacylglycerol Biosynthesis TG(18:0/20:5(5Z,8Z,11Z,14Z,17Z)/22:5(7Z,10Z,13Z,16Z,19Z)) (SMP0074800); De Novo Triacylglycerol Biosynthesis TG(18:0/20:5(5Z,8Z,11Z,14Z,17Z)/22:6(4Z,7Z,10Z,13Z,16Z,19Z)) (SMP0074801); De Novo Triacylglycerol Biosynthesis TG(18:0/20:5(5Z,8Z,11Z,14Z,17Z)/24:0) (SMP0074802); De Novo Triacylglycerol Biosynthesis TG(18:0/20:5(5Z,8Z,11Z,14Z,17Z)/24:1(15Z)) (SMP0074803); De Novo Triacylglycerol Biosynthesis TG(18:0/22:0/22:0) (SMP0074804); De Novo Triacylglycerol Biosynthesis TG(18:0/22:0/22:1(13Z)) (SMP0074805); De Novo Triacylglycerol Biosynthesis TG(18:0/22:0/22:2(13Z,16Z)) (SMP0074806); De Novo Triacylglycerol Biosynthesis TG(18:0/22:0/22:4(7Z,10Z,13Z,16Z)) (SMP0074807); De Novo Triacylglycerol Biosynthesis TG(18:0/22:0/22:5(4Z,7Z,10Z,13Z,16Z)) (SMP0074808); De Novo Triacylglycerol Biosynthesis TG(18:0/22:0/22:5(7Z,10Z,13Z,16Z,19Z)) (SMP0074809); De Novo Triacylglycerol Biosynthesis TG(18:0/22:0/22:6(4Z,7Z,10Z,13Z,16Z,19Z)) (SMP0074810); De Novo Triacylglycerol Biosynthesis TG(18:0/22:0/24:0) (SMP0074811); De Novo Triacylglycerol Biosynthesis TG(18:0/22:0/24:1(15Z)) (SMP0074812); De Novo Triacylglycerol Biosynthesis TG(18:0/22:1(13Z)/22:1(13Z)) (SMP0074813); De Novo Triacylglycerol Biosynthesis TG(18:0/22:1(13Z)/22:2(13Z,16Z)) (SMP0074814); De Novo Triacylglycerol Biosynthesis TG(18:0/22:1(13Z)/22:4(7Z,10Z,13Z,16Z)) (SMP0074815); De Novo Triacylglycerol Biosynthesis TG(18:0/22:1(13Z)/22:5(4Z,7Z,10Z,13Z,16Z)) (SMP0074816); De Novo Triacylglycerol Biosynthesis TG(18:0/22:1(13Z)/22:5(7Z,10Z,13Z,16Z,19Z)) (SMP0074817); De Novo Triacylglycerol Biosynthesis TG(18:0/22:1(13Z)/22:6(4Z,7Z,10Z,13Z,16Z,19Z)) (SMP0074818); De Novo Triacylglycerol Biosynthesis TG(18:0/22:1(13Z)/24:0) (SMP0074819); De Novo Triacylglycerol Biosynthesis TG(18:0/22:1(13Z)/24:1(15Z)) (SMP0074820); De Novo Triacylglycerol Biosynthesis TG(18:0/22:2(13Z,16Z)/22:2(13Z,16Z)) (SMP0074821); De Novo Triacylglycerol Biosynthesis TG(18:0/22:2(13Z,16Z)/22:4(7Z,10Z,13Z,16Z)) (SMP0074822); De Novo Triacylglycerol Biosynthesis TG(18:0/22:2(13Z,16Z)/22:5(4Z,7Z,10Z,13Z,16Z)) (SMP0074823); De Novo Triacylglycerol Biosynthesis TG(18:0/22:2(13Z,16Z)/22:5(7Z,10Z,13Z,16Z,19Z)) (SMP0074824); De Novo Triacylglycerol Biosynthesis TG(18:0/22:2(13Z,16Z)/22:6(4Z,7Z,10Z,13Z,16Z,19Z)) (SMP0074825); De Novo Triacylglycerol Biosynthesis TG(18:0/22:2(13Z,16Z)/24:0) (SMP0074826); De Novo Triacylglycerol Biosynthesis TG(18:0/22:2(13Z,16Z)/24:1(15Z)) (SMP0074827); De Novo Triacylglycerol Biosynthesis TG(18:0/22:4(7Z,10Z,13Z,16Z)/22:4(7Z,10Z,13Z,16Z)) (SMP0074828); De Novo Triacylglycerol Biosynthesis TG(18:0/22:4(7Z,10Z,13Z,16Z)/22:5(4Z,7Z,10Z,13Z,16Z)) (SMP0074829); De Novo Triacylglycerol Biosynthesis TG(18:0/22:4(7Z,10Z,13Z,16Z)/22:5(7Z,10Z,13Z,16Z,19Z)) (SMP0074830); De Novo Triacylglycerol Biosynthesis TG(18:0/22:4(7Z,10Z,13Z,16Z)/22:6(4Z,7Z,10Z,13Z,16Z,19Z)) (SMP0074831); De Novo Triacylglycerol Biosynthesis TG(18:0/22:4(7Z,10Z,13Z,16Z)/24:0) (SMP0074832); De Novo Triacylglycerol Biosynthesis TG(18:0/22:4(7Z,10Z,13Z,16Z)/24:1(15Z)) (SMP0074833); De Novo Triacylglycerol Biosynthesis TG(18:0/22:5(4Z,7Z,10Z,13Z,16Z)/22:5(4Z,7Z,10Z,13Z,16Z)) (SMP0074834); De Novo Triacylglycerol Biosynthesis TG(18:0/22:5(4Z,7Z,10Z,13Z,16Z)/22:5(7Z,10Z,13Z,16Z,19Z)) (SMP0074835); De Novo Triacylglycerol Biosynthesis TG(18:0/22:5(4Z,7Z,10Z,13Z,16Z)/22:6(4Z,7Z,10Z,13Z,16Z,19Z)) (SMP0074836); De Novo Triacylglycerol Biosynthesis TG(18:0/22:5(4Z,7Z,10Z,13Z,16Z)/24:0) (SMP0074837); De Novo Triacylglycerol Biosynthesis TG(18:0/22:5(4Z,7Z,10Z,13Z,16Z)/24:1(15Z)) (SMP0074838); De Novo Triacylglycerol Biosynthesis TG(18:0/22:5(7Z,10Z,13Z,16Z,19Z)/22:5(7Z,10Z,13Z,16Z,19Z)) (SMP0074839); De Novo Triacylglycerol Biosynthesis TG(18:0/22:5(7Z,10Z,13Z,16Z,19Z)/22:6(4Z,7Z,10Z,13Z,16Z,19Z)) (SMP0074840); De Novo Triacylglycerol Biosynthesis TG(18:0/22:5(7Z,10Z,13Z,16Z,19Z)/24:0) (SMP0074841); De Novo Triacylglycerol Biosynthesis TG(18:0/22:5(7Z,10Z,13Z,16Z,19Z)/24:1(15Z)) (SMP0074842); De Novo Triacylglycerol Biosynthesis TG(18:0/22:6(4Z,7Z,10Z,13Z,16Z,19Z)/22:6(4Z,7Z,10Z,13Z,16Z,19Z)) (SMP0074843); De Novo Triacylglycerol Biosynthesis TG(18:0/22:6(4Z,7Z,10Z,13Z,16Z,19Z)/24:0) (SMP0074844); De Novo Triacylglycerol Biosynthesis TG(18:0/22:6(4Z,7Z,10Z,13Z,16Z,19Z)/24:1(15Z)) (SMP0074845); De Novo Triacylglycerol Biosynthesis TG(18:0/24:0/24:0) (SMP0074846); De Novo Triacylglycerol Biosynthesis TG(18:0/24:0/24:1(15Z)) (SMP0074847); De Novo Triacylglycerol Biosynthesis TG(18:0/24:1(15Z)/24:1(15Z)) (SMP0074848); De Novo Triacylglycerol Biosynthesis TG(18:1(11Z)/18:1(11Z)/18:1(11Z)) (SMP0074849); De Novo Triacylglycerol Biosynthesis TG(18:1(11Z)/18:1(11Z)/18:1(9Z)) (SMP0074850); De Novo Triacylglycerol Biosynthesis TG(18:1(11Z)/18:1(11Z)/18:2(9Z,12Z)) (SMP0074851); De Novo Triacylglycerol Biosynthesis TG(18:1(11Z)/18:1(11Z)/18:3(6Z,9Z,12Z)) (SMP0074852); De Novo Triacylglycerol Biosynthesis TG(18:1(11Z)/18:1(11Z)/18:3(9Z,12Z,15Z)) (SMP0074853); De Novo Triacylglycerol Biosynthesis TG(18:1(11Z)/18:1(11Z)/18:4(6Z,9Z,12Z,15Z)) (SMP0074854); De Novo Triacylglycerol Biosynthesis TG(18:1(11Z)/18:1(11Z)/20:0) (SMP0074855); De Novo Triacylglycerol Biosynthesis TG(18:1(11Z)/18:1(11Z)/20:1(11Z)) (SMP0074856); De Novo Triacylglycerol Biosynthesis TG(18:1(11Z)/18:1(11Z)/20:2(11Z,14Z)) (SMP0074857); De Novo Triacylglycerol Biosynthesis TG(18:1(11Z)/18:1(11Z)/20:3(5Z,8Z,11Z)) (SMP0074858); De Novo Triacylglycerol Biosynthesis TG(18:1(11Z)/18:1(11Z)/20:3(8Z,11Z,14Z)) (SMP0074859); De Novo Triacylglycerol Biosynthesis TG(18:1(11Z)/18:1(11Z)/20:4(5Z,8Z,11Z,14Z)) (SMP0074860); De Novo Triacylglycerol Biosynthesis TG(18:1(11Z)/18:1(11Z)/20:4(8Z,11Z,14Z,17Z)) (SMP0074861); De Novo Triacylglycerol Biosynthesis TG(18:1(11Z)/18:1(11Z)/20:5(5Z,8Z,11Z,14Z,17Z)) (SMP0074862); De Novo Triacylglycerol Biosynthesis TG(18:1(11Z)/18:1(11Z)/22:0) (SMP0074863); De Novo Triacylglycerol Biosynthesis TG(18:1(11Z)/18:1(11Z)/22:1(13Z)) (SMP0074864); De Novo Triacylglycerol Biosynthesis TG(18:1(11Z)/18:1(11Z)/22:2(13Z,16Z)) (SMP0074865); De Novo Triacylglycerol Biosynthesis TG(18:1(11Z)/18:1(11Z)/22:4(7Z,10Z,13Z,16Z)) (SMP0074866); De Novo Triacylglycerol Biosynthesis TG(18:1(11Z)/18:1(11Z)/22:5(4Z,7Z,10Z,13Z,16Z)) (SMP0074867); De Novo Triacylglycerol Biosynthesis TG(18:1(11Z)/18:1(11Z)/22:5(7Z,10Z,13Z,16Z,19Z)) (SMP0074868); De Novo Triacylglycerol Biosynthesis TG(18:1(11Z)/18:1(11Z)/22:6(4Z,7Z,10Z,13Z,16Z,19Z)) (SMP0074869); De Novo Triacylglycerol Biosynthesis TG(18:1(11Z)/18:1(11Z)/24:0) (SMP0074870); De Novo Triacylglycerol Biosynthesis TG(18:1(11Z)/18:1(11Z)/24:1(15Z)) (SMP0074871); De Novo Triacylglycerol Biosynthesis TG(18:1(11Z)/18:1(9Z)/18:1(9Z)) (SMP0074872); De Novo Triacylglycerol Biosynthesis TG(18:1(11Z)/18:1(9Z)/18:2(9Z,12Z)) (SMP0074873); De Novo Triacylglycerol Biosynthesis TG(18:1(11Z)/18:1(9Z)/18:3(6Z,9Z,12Z)) (SMP0074874); De Novo Triacylglycerol Biosynthesis TG(18:1(11Z)/18:1(9Z)/18:3(9Z,12Z,15Z)) (SMP0074875); De Novo Triacylglycerol Biosynthesis TG(18:1(11Z)/18:1(9Z)/18:4(6Z,9Z,12Z,15Z)) (SMP0074876); De Novo Triacylglycerol Biosynthesis TG(18:1(11Z)/18:1(9Z)/20:0) (SMP0074877); De Novo Triacylglycerol Biosynthesis TG(18:1(11Z)/18:1(9Z)/20:1(11Z)) (SMP0074878); De Novo Triacylglycerol Biosynthesis TG(18:1(11Z)/18:1(9Z)/20:2(11Z,14Z)) (SMP0074879); De Novo Triacylglycerol Biosynthesis TG(18:1(11Z)/18:1(9Z)/20:3(5Z,8Z,11Z)) (SMP0074880); De Novo Triacylglycerol Biosynthesis TG(18:1(11Z)/18:1(9Z)/20:3(8Z,11Z,14Z)) (SMP0074881); De Novo Triacylglycerol Biosynthesis TG(18:1(11Z)/18:1(9Z)/20:4(5Z,8Z,11Z,14Z)) (SMP0074882); De Novo Triacylglycerol Biosynthesis TG(18:1(11Z)/18:1(9Z)/20:4(8Z,11Z,14Z,17Z)) (SMP0074883); De Novo Triacylglycerol Biosynthesis TG(18:1(11Z)/18:1(9Z)/20:5(5Z,8Z,11Z,14Z,17Z)) (SMP0074884); De Novo Triacylglycerol Biosynthesis TG(18:1(11Z)/18:1(9Z)/22:0) (SMP0074885); De Novo Triacylglycerol Biosynthesis TG(18:1(11Z)/18:1(9Z)/22:1(13Z)) (SMP0074886); De Novo Triacylglycerol Biosynthesis TG(18:1(11Z)/18:1(9Z)/22:2(13Z,16Z)) (SMP0074887); De Novo Triacylglycerol Biosynthesis TG(18:1(11Z)/18:1(9Z)/22:4(7Z,10Z,13Z,16Z)) (SMP0074888); De Novo Triacylglycerol Biosynthesis TG(18:1(11Z)/18:1(9Z)/22:5(4Z,7Z,10Z,13Z,16Z)) (SMP0074889); De Novo Triacylglycerol Biosynthesis TG(18:1(11Z)/18:1(9Z)/22:5(7Z,10Z,13Z,16Z,19Z)) (SMP0074890); De Novo Triacylglycerol Biosynthesis TG(18:1(11Z)/18:1(9Z)/22:6(4Z,7Z,10Z,13Z,16Z,19Z)) (SMP0074891); De Novo Triacylglycerol Biosynthesis TG(18:1(11Z)/18:1(9Z)/24:0) (SMP0074892); De Novo Triacylglycerol Biosynthesis TG(18:1(11Z)/18:1(9Z)/24:1(15Z)) (SMP0074893); De Novo Triacylglycerol Biosynthesis TG(18:1(11Z)/18:2(9Z,12Z)/18:2(9Z,12Z)) (SMP0074894); De Novo Triacylglycerol Biosynthesis TG(18:1(11Z)/18:2(9Z,12Z)/18:3(6Z,9Z,12Z)) (SMP0074895); De Novo Triacylglycerol Biosynthesis TG(18:1(11Z)/18:2(9Z,12Z)/18:3(9Z,12Z,15Z)) (SMP0074896); De Novo Triacylglycerol Biosynthesis TG(18:1(11Z)/18:2(9Z,12Z)/18:4(6Z,9Z,12Z,15Z)) (SMP0074897); De Novo Triacylglycerol Biosynthesis TG(18:1(11Z)/18:2(9Z,12Z)/20:0) (SMP0074898); De Novo Triacylglycerol Biosynthesis TG(18:1(11Z)/18:2(9Z,12Z)/20:1(11Z)) (SMP0074899); De Novo Triacylglycerol Biosynthesis TG(18:1(11Z)/18:2(9Z,12Z)/20:2(11Z,14Z)) (SMP0074900); De Novo Triacylglycerol Biosynthesis TG(18:1(11Z)/18:2(9Z,12Z)/20:3(5Z,8Z,11Z)) (SMP0074901); De Novo Triacylglycerol Biosynthesis TG(18:1(11Z)/18:2(9Z,12Z)/20:3(8Z,11Z,14Z)) (SMP0074902); De Novo Triacylglycerol Biosynthesis TG(18:1(11Z)/18:2(9Z,12Z)/20:4(5Z,8Z,11Z,14Z)) (SMP0074903); De Novo Triacylglycerol Biosynthesis TG(18:1(11Z)/18:2(9Z,12Z)/20:4(8Z,11Z,14Z,17Z)) (SMP0074904); De Novo Triacylglycerol Biosynthesis TG(18:1(11Z)/18:2(9Z,12Z)/20:5(5Z,8Z,11Z,14Z,17Z)) (SMP0074905); De Novo Triacylglycerol Biosynthesis TG(18:1(11Z)/18:2(9Z,12Z)/22:0) (SMP0074906); De Novo Triacylglycerol Biosynthesis TG(18:1(11Z)/18:2(9Z,12Z)/22:1(13Z)) (SMP0074907); De Novo Triacylglycerol Biosynthesis TG(18:1(11Z)/18:2(9Z,12Z)/22:2(13Z,16Z)) (SMP0074908); De Novo Triacylglycerol Biosynthesis TG(18:1(11Z)/18:2(9Z,12Z)/22:4(7Z,10Z,13Z,16Z)) (SMP0074909); De Novo Triacylglycerol Biosynthesis TG(18:1(11Z)/18:2(9Z,12Z)/22:5(4Z,7Z,10Z,13Z,16Z)) (SMP0074910); De Novo Triacylglycerol Biosynthesis TG(18:1(11Z)/18:2(9Z,12Z)/22:5(7Z,10Z,13Z,16Z,19Z)) (SMP0074911); De Novo Triacylglycerol Biosynthesis TG(18:1(11Z)/18:2(9Z,12Z)/22:6(4Z,7Z,10Z,13Z,16Z,19Z)) (SMP0074912); De Novo Triacylglycerol Biosynthesis TG(18:1(11Z)/18:2(9Z,12Z)/24:0) (SMP0074913); De Novo Triacylglycerol Biosynthesis TG(18:1(11Z)/18:2(9Z,12Z)/24:1(15Z)) (SMP0074914); De Novo Triacylglycerol Biosynthesis TG(18:1(11Z)/18:3(6Z,9Z,12Z)/18:3(6Z,9Z,12Z)) (SMP0074915); De Novo Triacylglycerol Biosynthesis TG(18:1(11Z)/18:3(6Z,9Z,12Z)/18:3(9Z,12Z,15Z)) (SMP0074916); De Novo Triacylglycerol Biosynthesis TG(18:1(11Z)/18:3(6Z,9Z,12Z)/18:4(6Z,9Z,12Z,15Z)) (SMP0074917); De Novo Triacylglycerol Biosynthesis TG(18:1(11Z)/18:3(6Z,9Z,12Z)/20:0) (SMP0074918); De Novo Triacylglycerol Biosynthesis TG(18:1(11Z)/18:3(6Z,9Z,12Z)/20:1(11Z)) (SMP0074919); De Novo Triacylglycerol Biosynthesis TG(18:1(11Z)/18:3(6Z,9Z,12Z)/20:2(11Z,14Z)) (SMP0074920); De Novo Triacylglycerol Biosynthesis TG(18:1(11Z)/18:3(6Z,9Z,12Z)/20:3(5Z,8Z,11Z)) (SMP0074921); De Novo Triacylglycerol Biosynthesis TG(18:1(11Z)/18:3(6Z,9Z,12Z)/20:3(8Z,11Z,14Z)) (SMP0074922); De Novo Triacylglycerol Biosynthesis TG(18:1(11Z)/18:3(6Z,9Z,12Z)/20:4(5Z,8Z,11Z,14Z)) (SMP0074923); De Novo Triacylglycerol Biosynthesis TG(18:1(11Z)/18:3(6Z,9Z,12Z)/20:4(8Z,11Z,14Z,17Z)) (SMP0074924); De Novo Triacylglycerol Biosynthesis TG(18:1(11Z)/18:3(6Z,9Z,12Z)/20:5(5Z,8Z,11Z,14Z,17Z)) (SMP0074925); De Novo Triacylglycerol Biosynthesis TG(18:1(11Z)/18:3(6Z,9Z,12Z)/22:0) (SMP0074926); De Novo Triacylglycerol Biosynthesis TG(18:1(11Z)/18:3(6Z,9Z,12Z)/22:1(13Z)) (SMP0074927); De Novo Triacylglycerol Biosynthesis TG(18:1(11Z)/18:3(6Z,9Z,12Z)/22:2(13Z,16Z)) (SMP0074928); De Novo Triacylglycerol Biosynthesis TG(18:1(11Z)/18:3(6Z,9Z,12Z)/22:4(7Z,10Z,13Z,16Z)) (SMP0074929); De Novo Triacylglycerol Biosynthesis TG(18:1(11Z)/18:3(6Z,9Z,12Z)/22:5(4Z,7Z,10Z,13Z,16Z)) (SMP0074930); De Novo Triacylglycerol Biosynthesis TG(18:1(11Z)/18:3(6Z,9Z,12Z)/22:5(7Z,10Z,13Z,16Z,19Z)) (SMP0074931); De Novo Triacylglycerol Biosynthesis TG(18:1(11Z)/18:3(6Z,9Z,12Z)/22:6(4Z,7Z,10Z,13Z,16Z,19Z)) (SMP0074932); De Novo Triacylglycerol Biosynthesis TG(18:1(11Z)/18:3(6Z,9Z,12Z)/24:0) (SMP0074933); De Novo Triacylglycerol Biosynthesis TG(18:1(11Z)/18:3(6Z,9Z,12Z)/24:1(15Z)) (SMP0074934); De Novo Triacylglycerol Biosynthesis TG(18:1(11Z)/18:3(9Z,12Z,15Z)/18:3(9Z,12Z,15Z)) (SMP0074935); De Novo Triacylglycerol Biosynthesis TG(18:1(11Z)/18:3(9Z,12Z,15Z)/18:4(6Z,9Z,12Z,15Z)) (SMP0074936); De Novo Triacylglycerol Biosynthesis TG(18:1(11Z)/18:3(9Z,12Z,15Z)/20:0) (SMP0074937); De Novo Triacylglycerol Biosynthesis TG(18:1(11Z)/18:3(9Z,12Z,15Z)/20:1(11Z)) (SMP0074938); De Novo Triacylglycerol Biosynthesis TG(18:1(11Z)/18:3(9Z,12Z,15Z)/20:2(11Z,14Z)) (SMP0074939); De Novo Triacylglycerol Biosynthesis TG(18:1(11Z)/18:3(9Z,12Z,15Z)/20:3(5Z,8Z,11Z)) (SMP0074940); De Novo Triacylglycerol Biosynthesis TG(18:1(11Z)/18:3(9Z,12Z,15Z)/20:3(8Z,11Z,14Z)) (SMP0074941); De Novo Triacylglycerol Biosynthesis TG(18:1(11Z)/18:3(9Z,12Z,15Z)/20:4(5Z,8Z,11Z,14Z)) (SMP0074942); De Novo Triacylglycerol Biosynthesis TG(18:1(11Z)/18:3(9Z,12Z,15Z)/20:4(8Z,11Z,14Z,17Z)) (SMP0074943); De Novo Triacylglycerol Biosynthesis TG(18:1(11Z)/18:3(9Z,12Z,15Z)/20:5(5Z,8Z,11Z,14Z,17Z)) (SMP0074944); De Novo Triacylglycerol Biosynthesis TG(18:1(11Z)/18:3(9Z,12Z,15Z)/22:0) (SMP0074945); De Novo Triacylglycerol Biosynthesis TG(18:1(11Z)/18:3(9Z,12Z,15Z)/22:1(13Z)) (SMP0074946); De Novo Triacylglycerol Biosynthesis TG(18:1(11Z)/18:3(9Z,12Z,15Z)/22:2(13Z,16Z)) (SMP0074947); De Novo Triacylglycerol Biosynthesis TG(18:1(11Z)/18:3(9Z,12Z,15Z)/22:4(7Z,10Z,13Z,16Z)) (SMP0074948)

Protein: Dihydroxyacetone phosphate acyltransferase (gene GNPAT, UniProt A4IF87, BMDBP00212) (part 26 of 47)